3-chloroaniline
Homo sapiens, Comparative Toxicogenomics Database, MeSH C031392

Interactions in context:
- [MPO protein co-treated with Hydrogen Peroxide co-treated with 5,5-dimethyl-1-pyrroline-1-oxide] results in increased metabolism of 3-chloroaniline (PMID 20199096)
- [[MPO protein co-treated with Hydrogen Peroxide co-treated with 5,5-dimethyl-1-pyrroline-1-oxide] results in increased metabolism of 3-chloroaniline] which results in increased expression of MPO protein modified form (PMID 20199096)
